Organism: Pseudomonas aeruginosa PAO1
Location: Cytoplasmic
General function: Involved in DNA binding
Specific function: DNA-dependent RNA polymerase catalyzes the transcription of DNA into RNA using the four ribonucleoside triphosphates as substrates

## Reactions
Nucleoside triphosphate + RNA <=> Pyrophosphate
Nucleoside triphosphate + RNA(n) => Pyrophosphate + RNA(n+1)

## Metabolites
Adenosine triphosphate; Cytidine triphosphate; Guanosine triphosphate; Pyrophosphate; Uridine triphosphate

## Gene Ontology
Function: binding; catalytic activity; DNA binding; DNA-directed RNA polymerase activity; nucleic acid binding; nucleoside binding; nucleotidyltransferase activity; ribonucleoside binding; RNA polymerase activity; transferase activity; transferase activity, transferring phosphorus-containing groups
Process: biosynthetic process; cellular macromolecule biosynthetic process; macromolecule biosynthetic process; metabolic process; transcription; transcription, DNA-dependent

Protein: DNA-directed RNA polymerase subunit beta (rpoB, PA4270); also called RNAP subunit beta, RNA polymerase subunit beta, Transcriptase subunit beta